NRP2+PLXNA1
Organism: Homo sapiens
Identifier: complex of O60462_Q9UIW2

Regulation collected from pathway and interaction resources:
SEMA3B (Semaphorin-3B) acts on NRP2+PLXNA1 [CellChatDB, Cellinker; PMID 27533782]
SEMA3C (Semaphorin-3C) acts on NRP2+PLXNA1 [CellChatDB, Cellinker; PMID 27533782]
SEMA3D (Semaphorin-3D) acts on NRP2+PLXNA1 [CellChatDB, Cellinker; PMID 27533782]
SEMA3F (Semaphorin-3F) acts on NRP2+PLXNA1 [CellChatDB, Cellinker; PMID 27533782]
SEMA3G (Semaphorin-3G) acts on NRP2+PLXNA1 [CellChatDB, Cellinker; PMID 27533782]

Intercellular roles and location: adhesion, cell adhesion, cell surface, cell surface ligand, extracellular, intracellular, plasma membrane, plasma membrane transmembrane, receptor, transmembrane